# TrpR regulon

Organism: Shewanella frigidimarina NCIMB 400
Source: RegPrecise 3
Regulator type: Transcription factor
Regulation mode: repressor
Size: 3 genes in 2 operons
Method: comparative genomics reconstruction; positions are relative to the first gene's start codon

Regulated operons:
Operon aroF-tyrA
  Site: TGTAATGGTGTAGCGTTACA at -102 (score 6.5)
  aroF (Sfri_2916): 2-keto-3-deoxy-D-arabino-heptulosonate-7-phosphate synthase (EC 2.5.1.54)
  tyrA (Sfri_2915): Chorismate mutase I (EC 5.4.99.5) / Cyclohexadienyl dehydrogenase (EC 1.3.1.12)(EC 1.3.1.43)
Operon trpR
  Site: TGTAATGTCTGGGCATTACT at -35 (score 5.2)
  trpR (Sfri_2909): Trp operon repressor

Biological process: Aromatic amino acid metabolism
Effector: Tryptophan
Regulator family: TrpR
Regulator locus tag: Sfri_2909
Regulog: TrpR - Shewanellaceae
